Cannabinoids (part 2 of 2)
Homo sapiens, Comparative Toxicogenomics Database, MeSH D002186

- [Cannabinoids results in increased abundance of 11-nor-delta(9)-tetrahydrocannabinol-9-carboxylic acid] which affects the methylation of ITGA2B gene (PMID 30521419)
- [Plant Extracts results in increased abundance of Cannabinoids] inhibits the reaction [TNF protein results in decreased expression of ITGA3 mRNA] (PMID 31250491)
- [Plant Extracts results in increased abundance of Cannabinoids] inhibits the reaction [TNF protein results in decreased expression of ITGA4 mRNA] (PMID 31250491)
- [Plant Extracts results in increased abundance of Cannabinoids] inhibits the reaction [TNF protein results in increased expression of ITGA5 mRNA] (PMID 31250491)
- [Plant Extracts results in increased abundance of Cannabinoids] inhibits the reaction [ITGB3 protein results in increased expression of ITGAV mRNA] (PMID 31250491)
- [Plant Extracts results in increased abundance of Cannabinoids] inhibits the reaction [TNF protein results in increased expression of ITGAV mRNA] (PMID 31250491)
- [Plant Extracts results in increased abundance of Cannabinoids] inhibits the reaction [TNF protein results in decreased expression of ITGB5 mRNA] (PMID 31250491)
- [Cannabinoids results in increased abundance of 11-nor-delta(9)-tetrahydrocannabinol-9-carboxylic acid] which affects the methylation of ITPR2 gene (PMID 30521419)
- [Cannabinoids results in increased abundance of 11-nor-delta(9)-tetrahydrocannabinol-9-carboxylic acid] which affects the methylation of JAM3 gene (PMID 30521419)
- [Cannabinoids results in increased abundance of 11-nor-delta(9)-tetrahydrocannabinol-9-carboxylic acid] which affects the methylation of JARID2 gene (PMID 30521419)
- [Cannabinoids results in increased abundance of 11-nor-delta(9)-tetrahydrocannabinol-9-carboxylic acid] which affects the methylation of JUN gene (PMID 30521419)
- [Cannabinoids results in increased abundance of 11-nor-delta(9)-tetrahydrocannabinol-9-carboxylic acid] which affects the methylation of KLHL30 gene (PMID 30521419)
- [Cannabinoids results in increased abundance of 11-nor-delta(9)-tetrahydrocannabinol-9-carboxylic acid] which affects the methylation of LAMA1 gene (PMID 30521419)
- [Cannabinoids results in increased abundance of 11-nor-delta(9)-tetrahydrocannabinol-9-carboxylic acid] which affects the methylation of LAMB1 gene (PMID 30521419)
- [Cannabinoids results in increased abundance of 11-nor-delta(9)-tetrahydrocannabinol-9-carboxylic acid] which affects the methylation of LINC01237 gene (PMID 30521419)
- [Cannabinoids results in increased abundance of 11-nor-delta(9)-tetrahydrocannabinol-9-carboxylic acid] which affects the methylation of LLGL1 gene (PMID 30521419)
- [Cannabinoids results in increased abundance of 11-nor-delta(9)-tetrahydrocannabinol-9-carboxylic acid] which affects the methylation of LOXHD1 gene (PMID 30521419)
- [Cannabinoids results in increased abundance of 11-nor-delta(9)-tetrahydrocannabinol-9-carboxylic acid] which affects the methylation of LPAR2 gene (PMID 30521419)
- [Cannabinoids results in increased abundance of 11-nor-delta(9)-tetrahydrocannabinol-9-carboxylic acid] which affects the methylation of LPAR3 gene (PMID 30521419)
- [Cannabinoids results in increased abundance of 11-nor-delta(9)-tetrahydrocannabinol-9-carboxylic acid] which affects the methylation of LRRC14B gene (PMID 30521419)
- [Plant Extracts results in increased abundance of Cannabinoids] inhibits the reaction [TNF protein results in increased expression of LTB mRNA] (PMID 31250491)
- [Cannabinoids results in increased abundance of 11-nor-delta(9)-tetrahydrocannabinol-9-carboxylic acid] which affects the methylation of MAD1L1 gene (PMID 30521419)
- [Cannabinoids results in increased abundance of 11-nor-delta(9)-tetrahydrocannabinol-9-carboxylic acid] which affects the methylation of MAP3K13 gene (PMID 30521419)
- [Cannabinoids results in increased abundance of 11-nor-delta(9)-tetrahydrocannabinol-9-carboxylic acid] which affects the methylation of MAP3K5 gene (PMID 30521419)
- [Cannabinoids results in increased abundance of 11-nor-delta(9)-tetrahydrocannabinol-9-carboxylic acid] which affects the methylation of MAP3K6 gene (PMID 30521419)
- [Cannabinoids results in increased abundance of 11-nor-delta(9)-tetrahydrocannabinol-9-carboxylic acid] which affects the methylation of MAPK12 gene (PMID 30521419)
- [Cannabinoids results in increased abundance of 11-nor-delta(9)-tetrahydrocannabinol-9-carboxylic acid] which affects the methylation of MAPK8IP3 gene (PMID 30521419)
- [Cannabinoids results in increased abundance of 11-nor-delta(9)-tetrahydrocannabinol-9-carboxylic acid] which affects the methylation of MCPH1 gene (PMID 30521419)
- [Cannabinoids results in increased abundance of 11-nor-delta(9)-tetrahydrocannabinol-9-carboxylic acid] which affects the methylation of MKNK2 gene (PMID 30521419)
- [Plant Extracts results in increased abundance of Cannabinoids] inhibits the reaction [TNF protein results in increased expression of MMP1 mRNA] (PMID 31250491)
- [Plant Extracts results in increased abundance of Cannabinoids] inhibits the reaction [TNF protein results in increased expression of MMP7 mRNA] (PMID 31250491)
- [Plant Extracts results in increased abundance of Cannabinoids] inhibits the reaction [TNF protein results in increased expression of MMP9 mRNA] (PMID 31250491)
- [Plant Extracts results in increased abundance of Cannabinoids] inhibits the reaction [TNF protein results in increased secretion of MMP9 protein] (PMID 31250491)
- [Cannabinoids results in increased abundance of 11-nor-delta(9)-tetrahydrocannabinol-9-carboxylic acid] which affects the methylation of MOB1A gene (PMID 30521419)
- [Cannabinoids results in increased abundance of 11-nor-delta(9)-tetrahydrocannabinol-9-carboxylic acid] which affects the methylation of MYH10 gene (PMID 30521419)
- [Cannabinoids results in increased abundance of 11-nor-delta(9)-tetrahydrocannabinol-9-carboxylic acid] which affects the methylation of MYH14 gene (PMID 30521419)
- [Cannabinoids results in increased abundance of 11-nor-delta(9)-tetrahydrocannabinol-9-carboxylic acid] which affects the methylation of MYLK gene (PMID 30521419)
- [Cannabinoids results in increased abundance of 11-nor-delta(9)-tetrahydrocannabinol-9-carboxylic acid] which affects the methylation of NAT8L gene (PMID 30521419)
- [Cannabinoids results in increased abundance of 11-nor-delta(9)-tetrahydrocannabinol-9-carboxylic acid] which affects the methylation of NCOR2 gene (PMID 30521419)
- [Cannabinoids results in increased abundance of 11-nor-delta(9)-tetrahydrocannabinol-9-carboxylic acid] which affects the methylation of NFATC2 gene (PMID 30521419)
- [Cannabinoids results in increased abundance of 11-nor-delta(9)-tetrahydrocannabinol-9-carboxylic acid] which affects the methylation of NRBP2 gene (PMID 30521419)
- [Cannabinoids results in increased abundance of 11-nor-delta(9)-tetrahydrocannabinol-9-carboxylic acid] which affects the methylation of NTRK1 gene (PMID 30521419)
- [Cannabinoids results in increased abundance of 11-nor-delta(9)-tetrahydrocannabinol-9-carboxylic acid] which affects the methylation of OCLN gene (PMID 30521419)
- [Cannabinoids results in increased abundance of 11-nor-delta(9)-tetrahydrocannabinol-9-carboxylic acid] which affects the methylation of P2RX1 gene (PMID 30521419)
- [Cannabinoids results in increased abundance of 11-nor-delta(9)-tetrahydrocannabinol-9-carboxylic acid] which affects the methylation of PARD6G gene (PMID 30521419)
- [Cannabinoids results in increased abundance of 11-nor-delta(9)-tetrahydrocannabinol-9-carboxylic acid] which affects the methylation of PATJ gene (PMID 30521419)
- [Cannabinoids results in increased abundance of 11-nor-delta(9)-tetrahydrocannabinol-9-carboxylic acid] which affects the methylation of PDGFRA gene (PMID 30521419)
- [Cannabinoids results in increased abundance of 11-nor-delta(9)-tetrahydrocannabinol-9-carboxylic acid] which affects the methylation of PER1 gene (PMID 30521419)
- [Cannabinoids results in increased abundance of 11-nor-delta(9)-tetrahydrocannabinol-9-carboxylic acid] which affects the methylation of PIAS2 gene (PMID 30521419)
- [Cannabinoids results in increased abundance of 11-nor-delta(9)-tetrahydrocannabinol-9-carboxylic acid] which affects the methylation of PIAS4 gene (PMID 30521419)
- [Cannabinoids results in increased abundance of 11-nor-delta(9)-tetrahydrocannabinol-9-carboxylic acid] which affects the methylation of PIK3R2 gene (PMID 30521419)
- [Cannabinoids results in increased abundance of 11-nor-delta(9)-tetrahydrocannabinol-9-carboxylic acid] which affects the methylation of PIP5K1C gene (PMID 30521419)
- [Plant Extracts results in increased abundance of Cannabinoids] inhibits the reaction [TNF protein results in increased expression of PLAT mRNA] (PMID 31250491)
- [Plant Extracts results in increased abundance of Cannabinoids] inhibits the reaction [TNF protein results in increased expression of PLAUR mRNA] (PMID 31250491)
- [Cannabinoids results in increased abundance of 11-nor-delta(9)-tetrahydrocannabinol-9-carboxylic acid] which affects the methylation of PLEKHG5 gene (PMID 30521419)
- [Cannabinoids results in increased abundance of 11-nor-delta(9)-tetrahydrocannabinol-9-carboxylic acid] which affects the methylation of PLEKHN1 gene (PMID 30521419)
- [Cannabinoids results in increased abundance of 11-nor-delta(9)-tetrahydrocannabinol-9-carboxylic acid] which affects the methylation of PMEPA1 gene (PMID 30521419)
- [Cannabinoids results in increased abundance of 11-nor-delta(9)-tetrahydrocannabinol-9-carboxylic acid] which affects the methylation of PPP2R2A gene (PMID 30521419)
- [Cannabinoids results in increased abundance of 11-nor-delta(9)-tetrahydrocannabinol-9-carboxylic acid] which affects the methylation of PPP2R2B gene (PMID 30521419)
- [Cannabinoids results in increased abundance of 11-nor-delta(9)-tetrahydrocannabinol-9-carboxylic acid] which affects the methylation of PPP2R2C gene (PMID 30521419)
- [Cannabinoids results in increased abundance of 11-nor-delta(9)-tetrahydrocannabinol-9-carboxylic acid] which results in increased methylation of PRDM16 gene (PMID 30521419)
- [Cannabinoids results in increased abundance of 11-nor-delta(9)-tetrahydrocannabinol-9-carboxylic acid] which affects the methylation of PRKACA gene (PMID 30521419)
- [Cannabinoids results in increased abundance of 11-nor-delta(9)-tetrahydrocannabinol-9-carboxylic acid] which affects the methylation of PRKCQ gene (PMID 30521419)
- [Cannabinoids results in increased abundance of 11-nor-delta(9)-tetrahydrocannabinol-9-carboxylic acid] which affects the methylation of PRKCZ gene (PMID 30521419)
- [Cannabinoids results in increased abundance of 11-nor-delta(9)-tetrahydrocannabinol-9-carboxylic acid] which affects the methylation of PRKG1 gene (PMID 30521419)
- [Cannabinoids results in increased abundance of 11-nor-delta(9)-tetrahydrocannabinol-9-carboxylic acid] which affects the methylation of PTGIR gene (PMID 30521419)
- [Plant Extracts results in increased abundance of Cannabinoids] inhibits the reaction [TNF protein results in increased expression of PTGS2 mRNA] (PMID 31250491)
- [Cannabinoids results in increased abundance of 11-nor-delta(9)-tetrahydrocannabinol-9-carboxylic acid] which results in decreased methylation of PTPRN2 gene (PMID 30521419)
- [Cannabinoids results in increased abundance of 11-nor-delta(9)-tetrahydrocannabinol-9-carboxylic acid] which affects the methylation of PWWP2B gene (PMID 30521419)
- [Plant Extracts results in increased abundance of Cannabinoids] inhibits the reaction [TNF protein results in increased expression of RAC1 mRNA] (PMID 31250491)
- [Cannabinoids results in increased abundance of 11-nor-delta(9)-tetrahydrocannabinol-9-carboxylic acid] which affects the methylation of RAC3 gene (PMID 30521419)
- [Cannabinoids results in increased abundance of 11-nor-delta(9)-tetrahydrocannabinol-9-carboxylic acid] which affects the methylation of RAPGEF2 gene (PMID 30521419)
- [Cannabinoids results in increased abundance of 11-nor-delta(9)-tetrahydrocannabinol-9-carboxylic acid] which affects the methylation of RARA gene (PMID 30521419)
- [Cannabinoids results in increased abundance of 11-nor-delta(9)-tetrahydrocannabinol-9-carboxylic acid] which affects the methylation of RASGRF2 gene (PMID 30521419)
- [Cannabinoids results in increased abundance of 11-nor-delta(9)-tetrahydrocannabinol-9-carboxylic acid] which affects the methylation of RET gene (PMID 30521419)
- [Plant Extracts results in increased abundance of Cannabinoids] inhibits the reaction [TNF protein results in increased expression of RHOA mRNA] (PMID 31250491)
- [Cannabinoids results in increased abundance of 11-nor-delta(9)-tetrahydrocannabinol-9-carboxylic acid] which affects the methylation of RPS6KA2 gene (PMID 30521419)
- [Cannabinoids results in increased abundance of 11-nor-delta(9)-tetrahydrocannabinol-9-carboxylic acid] which affects the methylation of RPS6KA5 gene (PMID 30521419)
- [Cannabinoids results in increased abundance of 11-nor-delta(9)-tetrahydrocannabinol-9-carboxylic acid] which affects the methylation of RYR1 gene (PMID 30521419)
- [Plant Extracts results in increased abundance of Cannabinoids] inhibits the reaction [TNF protein results in increased expression of SERPINE1 mRNA] (PMID 31250491)
- [Cannabinoids results in increased abundance of 11-nor-delta(9)-tetrahydrocannabinol-9-carboxylic acid] which affects the methylation of SHANK2 gene (PMID 30521419)
- [Cannabinoids results in increased abundance of 11-nor-delta(9)-tetrahydrocannabinol-9-carboxylic acid] which affects the methylation of SHH gene (PMID 30521419)
- [Cannabinoids results in increased abundance of 11-nor-delta(9)-tetrahydrocannabinol-9-carboxylic acid] which affects the methylation of SHROOM1 gene (PMID 30521419)
- [Cannabinoids results in increased abundance of 11-nor-delta(9)-tetrahydrocannabinol-9-carboxylic acid] which affects the methylation of SLC1A7 gene (PMID 30521419)
- [Cannabinoids results in increased abundance of 11-nor-delta(9)-tetrahydrocannabinol-9-carboxylic acid] which affects the methylation of SPATA21 gene (PMID 30521419)
- [Cannabinoids results in increased abundance of 11-nor-delta(9)-tetrahydrocannabinol-9-carboxylic acid] which affects the methylation of SPIRE2 gene (PMID 30521419)
- [Plant Extracts results in increased abundance of Cannabinoids] inhibits the reaction [TNF protein results in increased expression of STAT3 mRNA] (PMID 31250491)
- [Cannabinoids results in increased abundance of 11-nor-delta(9)-tetrahydrocannabinol-9-carboxylic acid] which affects the methylation of TAOK1 gene (PMID 30521419)
- [Cannabinoids results in increased abundance of 11-nor-delta(9)-tetrahydrocannabinol-9-carboxylic acid] which affects the methylation of TAOK3 gene (PMID 30521419)
- [Cannabinoids results in increased abundance of 11-nor-delta(9)-tetrahydrocannabinol-9-carboxylic acid] which affects the methylation of TBXA2R gene (PMID 30521419)
- [Cannabinoids results in increased abundance of 11-nor-delta(9)-tetrahydrocannabinol-9-carboxylic acid] which affects the methylation of TBXAS1 gene (PMID 30521419)
- [Cannabinoids results in increased abundance of 11-nor-delta(9)-tetrahydrocannabinol-9-carboxylic acid] which affects the methylation of TCF7L1 gene (PMID 30521419)
- [Cannabinoids results in increased abundance of 11-nor-delta(9)-tetrahydrocannabinol-9-carboxylic acid] which affects the methylation of TEAD3 gene (PMID 30521419)
- [Cannabinoids results in increased abundance of 11-nor-delta(9)-tetrahydrocannabinol-9-carboxylic acid] which affects the methylation of TELO2 gene (PMID 30521419)
- [Plant Extracts results in increased abundance of Cannabinoids] inhibits the reaction [TNF protein results in decreased expression of TGFBR3 mRNA] (PMID 31250491)
- [Cannabinoids results in increased abundance of 11-nor-delta(9)-tetrahydrocannabinol-9-carboxylic acid] which affects the methylation of TJP3 gene (PMID 30521419)
- [Plant Extracts results in increased abundance of Cannabinoids] inhibits the reaction [TNF protein results in decreased expression of TNFSF10 mRNA] (PMID 31250491)
- [Plant Extracts results in increased abundance of Cannabinoids] inhibits the reaction [TNF protein results in increased expression of TNF mRNA] (PMID 31250491, 31250491)
- [Plant Extracts results in increased abundance of Cannabinoids] inhibits the reaction [TNF protein results in increased expression of TNFRSF11B mRNA] (PMID 31250491)
- [Plant Extracts results in increased abundance of Cannabinoids] inhibits the reaction [TNF protein results in increased expression of VEGFA mRNA] (PMID 31250491)
- [Plant Extracts results in increased abundance of Cannabinoids] inhibits the reaction [TNF protein results in increased expression of WISP1 mRNA] (PMID 31250491)
- [Plant Extracts results in increased abundance of Cannabinoids] inhibits the reaction [TNF protein results in increased secretion of VEGFA protein] (PMID 31250491)
- [Cannabinoids results in increased abundance of 11-nor-delta(9)-tetrahydrocannabinol-9-carboxylic acid] which affects the methylation of TNRC18 gene (PMID 30521419)
- [Cannabinoids results in increased abundance of 11-nor-delta(9)-tetrahydrocannabinol-9-carboxylic acid] which affects the methylation of TRAF4 gene (PMID 30521419)
- [Cannabinoids results in increased abundance of 11-nor-delta(9)-tetrahydrocannabinol-9-carboxylic acid] which affects the methylation of TRAPPC9 gene (PMID 30521419)
- [Cannabinoids results in increased abundance of 11-nor-delta(9)-tetrahydrocannabinol-9-carboxylic acid] which affects the methylation of TUBB4A gene (PMID 30521419)
- [Cannabinoids results in increased abundance of 11-nor-delta(9)-tetrahydrocannabinol-9-carboxylic acid] which affects the methylation of UGT1A1 gene (PMID 30521419)
- [Cannabinoids results in increased abundance of 11-nor-delta(9)-tetrahydrocannabinol-9-carboxylic acid] which affects the methylation of UGT1A10 gene (PMID 30521419)
- [Cannabinoids results in increased abundance of 11-nor-delta(9)-tetrahydrocannabinol-9-carboxylic acid] which affects the methylation of UGT1A3 gene (PMID 30521419)
- [Cannabinoids results in increased abundance of 11-nor-delta(9)-tetrahydrocannabinol-9-carboxylic acid] which affects the methylation of UGT1A4 gene (PMID 30521419)
- [Cannabinoids results in increased abundance of 11-nor-delta(9)-tetrahydrocannabinol-9-carboxylic acid] which affects the methylation of UGT1A5 gene (PMID 30521419)
- [Cannabinoids results in increased abundance of 11-nor-delta(9)-tetrahydrocannabinol-9-carboxylic acid] which affects the methylation of UGT1A6 gene (PMID 30521419)
- [Cannabinoids results in increased abundance of 11-nor-delta(9)-tetrahydrocannabinol-9-carboxylic acid] which affects the methylation of UGT1A7 gene (PMID 30521419)
- [Cannabinoids results in increased abundance of 11-nor-delta(9)-tetrahydrocannabinol-9-carboxylic acid] which affects the methylation of UGT1A8 gene (PMID 30521419)
- [Cannabinoids results in increased abundance of 11-nor-delta(9)-tetrahydrocannabinol-9-carboxylic acid] which affects the methylation of UGT1A9 gene (PMID 30521419)
- [Cannabinoids results in increased abundance of 11-nor-delta(9)-tetrahydrocannabinol-9-carboxylic acid] which affects the methylation of UGT2A1 gene (PMID 30521419)
- [Cannabinoids results in increased abundance of 11-nor-delta(9)-tetrahydrocannabinol-9-carboxylic acid] which affects the methylation of UGT2A2 gene (PMID 30521419)
- [Cannabinoids results in increased abundance of 11-nor-delta(9)-tetrahydrocannabinol-9-carboxylic acid] which affects the methylation of VHL gene (PMID 30521419)
- [Cannabinoids results in increased abundance of 11-nor-delta(9)-tetrahydrocannabinol-9-carboxylic acid] which affects the methylation of VSTM2L gene (PMID 30521419)
- [Cannabinoids results in increased abundance of 11-nor-delta(9)-tetrahydrocannabinol-9-carboxylic acid] which affects the methylation of VWF gene (PMID 30521419)
- [Cannabinoids results in increased abundance of 11-nor-delta(9)-tetrahydrocannabinol-9-carboxylic acid] which affects the methylation of WNT10A gene (PMID 30521419)
- [Cannabinoids results in increased abundance of 11-nor-delta(9)-tetrahydrocannabinol-9-carboxylic acid] which affects the methylation of WNT3A gene (PMID 30521419)
- [Cannabinoids results in increased abundance of 11-nor-delta(9)-tetrahydrocannabinol-9-carboxylic acid] which affects the methylation of WNT5A gene (PMID 30521419)
- [Cannabinoids results in increased abundance of 11-nor-delta(9)-tetrahydrocannabinol-9-carboxylic acid] which affects the methylation of WNT9A gene (PMID 30521419)
- [Cannabinoids results in increased abundance of 11-nor-delta(9)-tetrahydrocannabinol-9-carboxylic acid] which affects the methylation of WWTR1 gene (PMID 30521419)
- [Cannabinoids results in increased abundance of 11-nor-delta(9)-tetrahydrocannabinol-9-carboxylic acid] which affects the methylation of YES1 gene (PMID 30521419)
- [Cannabinoids results in increased abundance of 11-nor-delta(9)-tetrahydrocannabinol-9-carboxylic acid] which affects the methylation of YIPF4 gene (PMID 30521419)
- [Cannabinoids results in increased abundance of 11-nor-delta(9)-tetrahydrocannabinol-9-carboxylic acid] which affects the methylation of YWHAE gene (PMID 30521419)

Effects on cell and tissue processes:
- [Cannabinoids results in increased abundance of 11-nor-delta(9)-tetrahydrocannabinol-9-carboxylic acid] which affects DNA methylation on cytosine within a CG sequence, in Semen, Spermatozoa (PMID 30521419)
- Cannabinoids affects forebrain morphogenesis, in Temporal Lobe, Gray Matter (PMID 29607411)
- Cannabinoids affects forebrain morphogenesis, in Entorhinal Cortex, Gray Matter (PMID 29607411)
- Cannabinoids affects forebrain morphogenesis, in Uncinate Fasciculus, White Matter (PMID 29607411)
- Cannabinoids affects neuromuscular process controlling posture, in Body Regions (PMID 29983392)
- Cannabinoids results in decreased positive regulation of cell division, in Lymphocytes, Cells, Cultured (PMID 25792264)
- Cannabinoids results in increased positive regulation of heart rate (PMID 29863387)
- Cannabinoids results in increased response to xenobiotic stimulus (PMID 29863387)
- [Cannabinoids results in increased abundance of 11-nor-delta(9)-tetrahydrocannabinol-9-carboxylic acid] which results in decreased spermatogenesis, in Semen, Spermatozoa (PMID 30521419)
